Abscisic Acid Biosynthesis (SMP0012019, PW012879)

Organism: Arabidopsis thaliana
Category: Metabolite Pathway / Metabolic

Summary:
Abscisic acid biosynthesis is a pathway that begins in the chloroplast and ends in the cytosol by which violaxanthin becomes abscisic acid, a plant hormone that plays a role in many plant developmental processes, including bud dormancy . First, neoxanthin synthase catalyzes the opening of the violaxanthin epoxide ring to form neoxanthin. Second, a yet unidentified neoxanthin isomerase is theorized to isomerize neoxanthin to 9'-cis-neoxanthin. Third, 9-cis-epoxycarotenoid dioxygenase (NCED) uses oxygen to cleave 9'-cis-neoxanthin to form xanthoxin and C25-allenic-apo-aldehyde. This enzyme requires Fe2+ as a cofactor. Next, a xanthoxin transporter is theorized to export xanthoxin from the chloroplast into the cytosol to continue abscisic acid biosynthesis, but it has yet to be discovered. Fourth, xanthoxin dehydrogenase, located in the cytosol, catalyzes the conversion of xanthoxin and NAD to abscisic aldehyde, NADH, and a proton with the help of a molybdenum cofactor (MoCo). Fifth, abscisic-aldehyde oxidase converts abscisic aldehyde, water, and oxygen into hydrogen peroxide, hydrogen ion, and abscisic acid.

Proteins:
NCED (NCED9, Q9M9F5); neoxanthin isomerase (?, Z0Z000); xanthoxin dehydrogenase (ABA2, Q9C826); neoxanthin synthase (NSY, Q9LWA6); Abscisic-aldehyde oxidase (AAO3, Q7G9P4); xanthoxin transporter (?, Z0Z000)

Metabolites:
(S)-Abscisic acid; 9'-cis-neoxanthin; C25-allenic-apo-aldehyde; Hydrogen Ion; Hydrogen peroxide; NAD; NADH; Neoxanthin; Oxygen; Violaxanthin; Water; abscisic aldehyde; xanthoxin

Steps:
1. Violaxanthin => Neoxanthin; catalyst: neoxanthin synthase (NSY); EC 5.3.99.9; in Chloroplast
2. Neoxanthin => 9'-cis-neoxanthin; catalyst: neoxanthin isomerase (?); EC 5.2.1.-; in Chloroplast
3. Oxygen + 9'-cis-neoxanthin => xanthoxin + C25-allenic-apo-aldehyde; catalyst: NCED (NCED9); EC 1.13.11.51; in Chloroplast
4. Transport: xanthoxin [Chloroplast] => xanthoxin [Cytosol]; transporter: xanthoxin transporter (?)
5. NAD + xanthoxin => Hydrogen Ion + abscisic aldehyde + NADH; catalyst: xanthoxin dehydrogenase (ABA2); EC 1.1.1.288; in Cytosol
6. Oxygen + abscisic aldehyde + Water => (S)-Abscisic acid + Hydrogen Ion + Hydrogen peroxide; catalyst: Abscisic-aldehyde oxidase (AAO3); EC 1.2.3.14; in Cytosol

Linked pathways:
zeaxanthin, antheraxanthin and violaxanthin interconversion via Violaxanthin

References:
PMID 15862093, PMID 24273463, PMID 11029576, PMID 10995464, PMID 22660326, PMID 16412079, PMID 11130712, PMID 27862469, PMID 12172025, PMID 15064376, PMID 11050171, PMID 15574845